4-(6-bromo-1,3-benzodioxol-5-yl)-3a,4,5,9b-3H-cyclopenta(c)quinoline
Lumbriculus variegatus, Comparative Toxicogenomics Database, MeSH C568862

Effects on cell and tissue processes:
- 4-(6-bromo-1,3-benzodioxol-5-yl)-3a,4,5,9b-3H-cyclopenta(c)quinoline inhibits the reaction [bisphenol A results in increased positive regulation of heart rate], in Blood Vessels (PMID 34119654)
